The DUF2633 (DUF2633) Family (TC 9.B.209)
=========================================

Transporter Classification Database family. Class 9: Incompletely Characterized Transport Systems; subclass 9.B: Putative transport proteins. 2 transport systems.

9.B.209.1.1  DUF2633 family member, YjgG, of 63 aas and 1 TMS.
  Example: YjgG of E. coli
  Protein: yfgG (P64545) - Protein YfgG - Escherichia coli (strain K12) - 1 TMS - Membrane / Single-pass membrane protein

9.B.209.1.2  Putative exported protein of 70 aas and 1 TMS, YjgG.
  Example: YjgG of Yersinia pestis
  Protein: Q7CJK3 - Putative exported protein - Yersinia pestis - 1 TMS